# foxI regulon

Organism: Pseudomonas aeruginosa PAO1
Source: Abasy Atlas

Activated targets (1):
- foxA (PA2466), Ferrioxamine receptor FoxA: strong evidence

Regulator gene: PA2468, ECF sigma factor FoxI
